A compound

## Properties
- Formula: C19H27N5O3
- Exact mass: 373.2114
- Mol weight: 373.45

## Classification
- Natural toxins > Venoms > Spider venoms > Argiopinins

This compound is Pseudoargiopinin III.
KEGG compound C20097

## Cross-references
- CAS: 117233-46-2
- PubChem: 135626557
- ChEBI: 179506
